MIBiG BGC0000878: puromycin

Organism: Streptomyces alboniger (NCBI taxon 132473)
Biosynthetic class: other
Locus: X92429.1
Annotation: completeness unknown, quality questionable.

Compounds
- puromycin: C22H29N7O5, 471.2230 Da; SMILES [H][C@](N)(CC1=CC=C(OC)C=C1)C(=O)N[C@@H]1[C@@H](CO)O[C@H]([C@@H]1O)N1C=NC2=C1N=CN=C2N(C)C; bioactivity: antibacterial, antiprotozoal, cytotoxic; database ids npatlas:NPA02054, pubchem:439530

Genes, in cluster order
- orfA (CAA63157.1)
- napH (CAA63158.1): N-acetylpuromycin N-acetylhydrolase
- pur7 (CAA63159.1): NTP pyrophosphohydrolase
- pur10 (CAA63160.1): Oxido-reductase. predicted role: biosynthetic; domains pur10
- pur6 (CAA63161.1): Synthetase. predicted role: biosynthetic; domains pur6
- pur4 (CAA63162.1): Amino-transferase. predicted role: biosynthetic, additional; domains DegT_DnrJ_EryC1
- pur5 (CAA63163.1): N-methyl-transferase
- pur3 (CAA63164.1): Mono-phosphatase. predicted role: biosynthetic, additional

References: PMID 8576156